MIR379 (Homo sapiens): relations recorded in Comparative Toxicogenomics Database
Pathway Commons computed the links between genes from records about chemicals. Many just mean that two genes share a chemical or a treatment in the cited papers.

MIR379 has its expression controlled by DDIT3 [PMID 38282657]; MEG8 [PMID 38282657]; TGFB1 [PMID 38282657]; TP73 [PMID 21245298].
MIR379 is affected by Silver [PMID 26551752]; aconitic acid [PMID 38282657]; benzo[a]pyrene [PMID 27901495]; hydrogen peroxide [PMID 26339600]; methylisothiazolinone [PMID 31629900]; sirolimus; sporidesmin A [PMID 28193462].